Candidate Homo sapiens genes, from OCR of the figure and alias matching: VCAM1, ICAM1, CD4, JAK2

Caption: Expression and mechanism of PD-L1 protein in PCNS-DLBCL. (A) shows that tumor cells, TAMs, and MDSCs express PD-L1, which inhibits CTL cytotoxicity through a PD-1-dependent pathway and promotes tumor growth; (B, C) show how tumor cells up-regulate PD-L1 expression in cases without and with EBV infection, respectively; (D) shows the mechanism by which anti-PD-1/PD-L1 mAb exert their efficacy; (E) illustrates how CD4+/CD8+ T cells increase BBB permeability
Paper: Targeting PD-L1 for PCNS-DLBCL: from molecular effects to clinical translation. Jiajia Cao, et al. Front Immunol. 2025;16(NA). PMC12510830, F1
Pathway figure: Expression and mechanism of PD-L1 protein in PCNS-DLBCL
